# Gadobutrol (JAN/USAN/INN)
KEGG drug D07420
Also called: Gadavist (TN)

## Properties
- Formula: C18H31N4O9. Gd
- Exact mass: 605.1332
- Mol weight: 604.71

## Efficacy
- Diagnostic aid (contrast medium)

## Classification
- Anatomical Therapeutic Chemical (ATC) classification > V VARIOUS > V08 CONTRAST MEDIA > V08C MAGNETIC RESONANCE IMAGING CONTRAST MEDIA > V08CA Paramagnetic contrast media > V08CA09 Gadobutrol
- Therapeutic category of drugs in Japan > 7  Agents not mainly for therapeutic purpose > 72  Intracorporeal diagnostic agents > 729  Miscellaneous > 7290  Miscellaneous
- New drug approvals in the USA [br08319.html] > New molecular entities and new therapeutic biological products
- New drug approvals in Japan [br08318.html] > Drugs with new active ingredients
- New drug approvals in the USA, Europe and Japan [br08328.html] > Approval dates by FDA, EMA and PMDA

## Comment
- Imaging agent, Contrast medium, NMR-tomography
- Therapeutic category: 7290
- ATC code: V08CA09
- Product: D07420<JP/US>

## Cross-references
- CAS: 138071-82-6
- PubChem: 96024427
- LigandBox: D07420
